Ligand: Gpb5
Organism: Drosophila melanogaster

Receptors in cell-cell communication lists:
1. Lgr1: listed by FlyPhoneDB, FlyPhoneDB2; other; high rank; annotation
2. Octbeta2R (Octopamine receptor beta-2R): listed by FlyPhoneDB2; other; moderate rank; prediction